ART4 (ADP-ribosyltransferase 4 (Dombrock blood group))
Signalling relations curated in SPIKE. Organism: Homo sapiens.

Interacts with: PRNP [PMID 18482256]; UPF2 (Y2H) [PMID 15231747]